USP4: innate immunity interactions
Curated in InnateDB. Organism: Homo sapiens.

USP4 physically associates with DDX58 (physical association). anti bait coimmunoprecipitation, epithelial cell, cervical cancer cell line, PMID 23388719